A drug

[Properties]
Formula: C5H10N2O7P2
Exact mass: 271.9963
Mol weight: 272.09

[Efficacy]
Antihypercalcemia, Antiresorptive, Farnesylpyrophosphate synthetase inhibitor

[Targets]
FDPS

[Pathways of the targets]
Terpenoid backbone biosynthesis (hsa00900)

[Class]
Musculo-skeletal system agent
DG03232  Osteoporosis agent
DG01600  Bisphosphonate

The drug described above: Zoledronic acid (INN)
KEGG drug D08689
Also called: Zometa (TN); Reclast (TN)

[Classification]
Anatomical Therapeutic Chemical (ATC) classification > M MUSCULO-SKELETAL SYSTEM > M05 DRUGS FOR TREATMENT OF BONE DISEASES > M05B DRUGS AFFECTING BONE STRUCTURE AND MINERALIZATION > M05BA Bisphosphonates > M05BA08 Zoledronic acid
Drug groups > Musculo-skeletal system agent > DG03232  Osteoporosis agent > DG01600  Bisphosphonate > DG00787  Zoledronic acid
Target-based classification of drugs > Enzymes > Transferases (EC2) > Alkyl/Aryl transferases > FDPS
New drug approvals in Europe [br08329.html] > European public assessment reports (EPAR) authorised medicine

[Comment]
Bisphosphonate
ATC code: M05BA08
Chemical structure group: DG00787
Product (DG00787): D01968<JP/US>

[Cross-references]
CAS: 118072-93-8
PubChem: 96025372
ChEBI: 46557
PDB-CCD: ZOL[PDBj]
LigandBox: D08689
NIKKAJI: J556.181G
